QRFPR (pyroglutamylated RFamide peptide receptor)
Signalling relations curated in SPIKE. Organism: Homo sapiens.

- Member of: Rhodopsin-delta (family)